MNXR153601: reaction in the MetaNetX namespace

Reaction: succinate + Menaquinone 6 = fumarate + menaquinol-6
Not balanced or not checked.
EC numbers: 1.3.99.1 (Deleted entry)

The same reaction in each source database:
- BiGG FRD5: Succinate + Menaquinone 6 = Fumarate + Menaquinol 6
